SynGO synapse annotation of Gabra3
GO-CAM causal activity model. Organism: Rattus norvegicus.
Rationale: Functional characterisation in HEK cells of overexpressed GABAAR alpha 1 and 3 subunints. rule: NAS_MFCC-BP rationale: Protein has ligand-gated ion channel receptor activity and is localized in the presynaptic membrane (shown with high-resolution technique). The inference to term ligand-gated ion channel activity involved in regulation of presynaptic membrane potential (GO:0099507) is trivial and non-controversial. Pinf_CC: [P20236] SyNGO ID 1252 (PMID:12732237, EM). Experimental description: Heterologous expression of recombinant GABAA receptors. Rat
Gene products: Gabra3

Annotated activities:
1. ligand-gated monoatomic ion channel activity involved in regulation of presynaptic membrane potential, enabled by Gabra3 [author statement without traceable support, cell-based assay, over expression analysis, patch-clamp recording: PMID 22539847]